Differentially expressed lncRNAs in liver tissues of TX mice with hepatolenticular degeneration
Differentially expressed lncRNAs in liver tissues of TX mice with hepatolenticular degeneration. Juan Zhang, et al. Sci Rep. 2021;11:1377. PMC7809420, Figure 5

As shown in (a), ENSMUST00000181536 (Snhg19) correlated with 222 protein-coding genes, and the enrichment analysis showed that Snhg18 may be related to leukocyte transendothelial migration, phagosome, glutathione metabolism, regulation of actin cytoskeleton, natural killer cell mediated cytotoxicity, focal adhesion, Fc epsilon RI signalling pathway, cell adhesion molecules, apoptosis, and Fc gamma R-mediated phagocytosis. As shown in (b), ENSMUST00000150851 (Meg3) correlated with 200 protein-coding genes, and KEGG enrichment analysis pointed out that it may participate in sphingolipid metabolism, regulation of actin cytoskeleton, glycosaminoglycan degradation, complement and coagulation cascades, adherens junction, leukocyte transendothelial migration, galactose metabolism, haematopoietic cell lineage, chemokine signalling pathway, p53 signalling pathway, B cell receptor signalling pathway, Fc epsilon RI signalling pathway, ABC transporters, mitogenactivated protein kinase (MAPK) signalling pathway, and apoptosis. As shown in (c), ENSMUST00000129245 (Meg3) correlated with 169 protein-coding genes, that enriched to dozens of KEGG pathway, such as gap junction, ABC transporters, peroxisome, glutathione metabolism, GnRH signalling pathway, complement and coagulation cascades, peroxisome proliferator-activated receptor (PPAR) signalling pathway, metabolism of xenobiotics by cytochrome P450, phagosome, tryptophan metabolism, fatty acid degradation, carbohydrate digestion and absorption, Notch signalling pathway, ribosome, and toll-like receptor signalling pathway. KEGG analysis revealed that two lncRNA transcripts were both related to ABC transporters and complement and coagulation cascades, although these two transcripts did not share the same gene of interaction. As shown in (d), ENSMUST00000136359 (H19) correlated with 169 protein-coding genes, including vitamin digestion and absorption, galactose metabolism, carbohydrate digestion and absorption, retinol metabolism, phagosome, gap junction, arachidonic acid metabolism, butanoate metabolism, complement and coagulation cascades, antigen processing and presentation, PPAR signalling pathway, ABC transporters, Notch signalling pathway, bile secretion, and MAPK signalling pathway.

Candidate Homo sapiens genes, from OCR of the figure and alias matching: ADAM10, TINAG, CDIPT, EMILIN1, MYL12A, BID, TENM3, HPSE, COMA, LUM, PTPRS, CDA, PDCL, CYBA, CAT, MYH14, NGF, SMYD4, FGFR2, EDEM2, GPC1, PAM, EFNB2, VASP, VIM, RHOB, EHHADH, BAX, UGT1A, MMP27, TGM2, SET, CHD1, LRCH1, LRAT, GEM, GSTA1, RERG, JUN, MMP14, LNX2, CERK, MGAM, RGS2, GLA, HAMP, FNDC10, LBP, CMIP, TUBB, ASPG, ADAMTS1, MAL, SOWAHB, AR, PROCR, HAND2
